4-oxoretinol
Mus musculus, Comparative Toxicogenomics Database, MeSH C041819

Interactions in context:
- CYP26A1 protein affects the chemical synthesis of 4-oxoretinol (PMID 10557354)
